A drug

[Properties]
Formula: (C14H10NO4)2. 5H2O. Ca
Exact mass: 642.1374
Mol weight: 642.62

[Efficacy]
Antibacterial (tuberculostatic)

This drug is Benzoylpas calcium (USAN).
KEGG drug D03094
Also called: Benzoylpas calcium pentahydrate

[Cross-references]
CAS: 5631-00-5
PubChem: 17397249
LigandBox: D03094
NIKKAJI: J244.721E
